MNXR97001: L-cysteine/glycine exchanger

Reaction: glycine [side 1] + L-cysteine [side 2] = glycine [side 2] + L-cysteine [side 1]
Mass and charge balanced. Transport between compartments.
Compounds:
- glycine (MNXM29; chebi:57305), C2H5NO2, charge 0, SMILES [NH3+]CC(=O)[O-]
- L-cysteine (MNXM738068; chebi:35235), C3H7NO2S, charge 0, SMILES [NH3+][C@@H](CS)C(=O)[O-]

The same reaction in each source database:
- BiGG CYSGLYex (L-cysteine/glycine exchanger): Glycine [cytosol] + L-Cysteine [extracellular] = L-Cysteine [cytosol] + Glycine [extracellular]
- VMH CYSGLYexR: L-cysteine [cytosol] + Glycine [extracellular] => L-cysteine [extracellular] + Glycine [cytosol]
